A human signalling or metabolic network element (an asterisk marks a variant)

Definition:
E5 -| V-ATPase -| EGFR

Steps:
1) E5 (Alphapapillomavirus protein E5) inhibits V-ATPase (ATP6V0C).
2) V-ATPase inhibits EGFR.

Perturbants:
  K21812 (E5)  E5; HPV protein E5

Genes:
  ATP6V0C; ATPase H+ transporting V0 subunit c (GeneID 527)
  EGFR; epidermal growth factor receptor (GeneID 1956)

Name of this network: HPV E5 to EGFR-PI3K signaling pathway
KEGG network element N00366, Homo sapiens
Type: Pathogen

Network maps:
  Human papillomavirus (HPV) (nt06166)

Pathways:
  Human papillomavirus infection (hsa05165)

Diseases:
  Cervical cancer (H00030)

References:
  Moody CA and Laimins LA. Human papillomavirus oncoproteins: pathways to transformation. Nat Rev Cancer 10:550-60 (2010) doi:10.1038/nrc2886
  Straight SW et al. The E5 oncoprotein of human papillomavirus type 16 inhibits the acidification of endosomes in human keratinocytes. J Virol 69:3185-92 (1995) PMID:7707548
  Sandberg A et al. Tumor proteomics by multivariate analysis on individual pathway data for characterization of vulvar cancer phenotypes. Mol Cell Proteomics 11:M112.016998 (2012) doi:10.1074/mcp.M112.016998
  Venuti A et al. Papillomavirus E5: the smallest oncoprotein with many functions. Mol Cancer 10:140 (2011) doi:10.1186/1476-4598-10-140
